Reaction: NAD+ + D-Mannitol <-> NADH + H+ + D-Fructose (SABIO-RK)
Pathways: Fructose and mannose metabolism; Metabolic pathways
KEGG Reaction: R00868
MetaNetX Reaction: MNXR145655
MetaCyc Reaction: MANNITOL-2-DEHYDROGENASE-RXN

Aspergillus fumigatus: mannitol 2-dehydrogenase (EC 1.1.1.67), AFUA_4G14450 (Q4WQY4). Source: Polyol-specific long-chain dehydrogenases/reductases of mannitol metabolism in Aspergillus fumigatus: biochemical characterization and pH studies of mannitol 2-dehydrogenase and mannitol-1-phosphate 5-dehydrogenase (PMID 18983992).
  - D-Mannitol + NAD+ => H+ + NADH + D-Fructose; rate law Michaelis-Menten; recombinant; pH 10, 25 °C; Km(D-Mannitol) 0.013 ± 0.001 M, concentration(NAD+) 0.002 M, concentration(D-Mannitol) 0.003 to 0.4 M, kcat 212 ± 3 s^-1, kcat/Km(D-Mannitol) 1.7e+04 ± 1000 M^-1 s^-1
  - D-Mannitol + NAD+ => H+ + D-Fructose + NADH; rate law Michaelis-Menten; recombinant; pH 10, 25 °C; concentration(NAD+) 2e-05 to 0.001 M, kcat 212 ± 3 s^-1, concentration(D-Mannitol) 0.4 M, kcat/Km(NAD+) 1.4e+06 ± 1e+05 M^-1 s^-1, Km(NAD+) 0.00015 ± 2e-05 M
  - D-Fructose + H+ + NADH => D-Mannitol + NAD+; rate law Michaelis-Menten; recombinant; pH 7.1, 25 °C; kcat/Km(D-Fructose) 1400 ± 200 M^-1 s^-1, Km(D-Fructose) 0.06 ± 0.007 M, kcat 86 ± 5 s^-1, concentration(D-Fructose) 0.002 to 0.25 M, concentration(NADH) 0.0002 M
  - NADH + D-Fructose + H+ => NAD+ + D-Mannitol; rate law Michaelis-Menten; recombinant; pH 7.1, 25 °C; kcat/Km(NADH) 4.7e+06 ± 5e+05 M^-1 s^-1, kcat 86 ± 5 s^-1, concentration(NADH) 2e-06 to 0.0002 M, Km(NADH) 1.9e-05 ± 2e-06 M, concentration(D-Fructose) 0.8 M
Bos taurus: L-iditol 2-dehydrogenase (EC 1.1.1.14), SORD (Q58D31). Source: A comparison of selected physical properties of hepatic sorbitol dehydrogenases [L-iditol: NAD oxidoreductases] from four mammalian species (PMID 318236).
  - D-Mannitol + NAD+ => D-Fructose + NADH + H+; tissue liver; pH 8.6, 25 °C; Km(D-Mannitol) 0.091 M, concentration(NAD+) 0.00089 M, concentration(D-Mannitol) 0 to 0.05 M
Bos taurus: L-iditol 2-dehydrogenase (EC 1.1.1.14), SORD (Q58D31). Source: Sorbitol dehydrogenase from bovine lens: purification and properties (PMID 9143345).
  - D-Mannitol + NAD+ => NADH + D-Fructose; tissue lens; rate law Michaelis-Menten; pH 8, 37 °C; concentration(NAD+) 0.00024 M, Km(D-Mannitol) 0.381 ± 0.021 M, kcat/Km(D-Mannitol) 63 M^-1 s^-1, kcat 24 ± 2 s^-1
Ovis aries: L-iditol 2-dehydrogenase (EC 1.1.1.14), SORD (P07846). Source: Studies of 1-deoxy-D-fructose, 1-deoxy-D-glucitol, and 1-deoxy-D-minnitol as antimetabolites (PMID 135580).
  - D-Mannitol + NAD+ => D-Fructose + NADH + H+; tissue liver; rate law Michaelis-Menten; pH 7.4, 30 °C; Km(D-Mannitol) 1.98 ± 0.9 M, concentration(NAD+) 0.0002 M
Ovis aries: L-iditol 2-dehydrogenase (EC 1.1.1.14), SORD (P07846). Source: A comparison of selected physical properties of hepatic sorbitol dehydrogenases [L-iditol: NAD oxidoreductases] from four mammalian species (PMID 318236).
  - NAD+ + D-Mannitol => D-Fructose + NADH + H+; tissue liver; pH 8.6, 25 °C; concentration(D-Mannitol) 0 to 0.05 M, Km(D-Mannitol) 0.091 M, concentration(NAD+) 0.00089 M
  - NAD+ + D-Mannitol => H+ + D-Fructose + NADH; tissue liver; activated by NaCl; pH 8.6, 25 °C; concentration(NAD+) 0.00089 M, concentration(D-Mannitol) 0 to 0.05 M, concentration(NaCl) 0.3 M, Km(D-Mannitol) 0.109 M
  - NAD+ + D-Mannitol => NADH + D-Fructose + H+; tissue liver; activated by NaCl; pH 8.6, 25 °C; Km(D-Mannitol) 0.214 M, concentration(NAD+) 0.00089 M, concentration(NaCl) 0.6 M, concentration(D-Mannitol) 0 to 0.05 M
  - NAD+ + D-Mannitol => H+ + D-Fructose + NADH; tissue liver; pH 8.6, 25 °C; concentration(NAD+) 0.00089 M, concentration(D-Mannitol) 0 to 0.05 M, Km(D-Mannitol) 0.111 M
Ovis aries: L-iditol 2-dehydrogenase (EC 1.1.1.14), SORD (P07846). Source: Substrate specificity of sheep liver sorbitol dehydrogenase (PMID 9461546).
  - NAD+ + D-Mannitol => D-Fructose + NADH + H+; tissue liver; pH 7.4, 23.5 °C; Km(D-Mannitol) 0.6 M, kcat 5 s^-1, kcat/Km(D-Mannitol) 8300 M^-1 s^-1, concentration(D-Mannitol) 0.12 to 3 M, concentration(NAD+) 0.001 M
  - NAD+ + D-Mannitol => D-Fructose + NADH + H+; tissue liver; pH 9.9, 23.5 °C; Km(D-Mannitol) 0.27 M, concentration(NAD+) 0.001 M, kcat 7.5 s^-1, kcat/Km(D-Mannitol) 2.8e+04 M^-1 s^-1
Rattus norvegicus: L-iditol 2-dehydrogenase (EC 1.1.1.14).
  - NAD+ + D-Mannitol => NADH + D-Fructose + H+; pH 8.6, 25 °C; Km(D-Mannitol) 0.111 M, concentration(D-Mannitol) 0 to 0.05 M, concentration(NAD+) 0.00089 M
Rattus norvegicus: L-iditol 2-dehydrogenase (EC 1.1.1.14), Sord (P27867). Source: A comparison of selected physical properties of hepatic sorbitol dehydrogenases [L-iditol: NAD oxidoreductases] from four mammalian species (PMID 318236).
  - D-Mannitol + NAD+ => NADH + D-Fructose + H+; tissue liver; activated by NaCl; pH 8.6, 25 °C; concentration(NaCl) 0.3 M, concentration(NAD+) 0.00089 M, concentration(D-Mannitol) 0 to 0.05 M, Km(D-Mannitol) 0.106 M
  - D-Mannitol + NAD+ => D-Fructose + NADH + H+; tissue liver; activated by NaCl; pH 8.6, 25 °C; concentration(D-Mannitol) 0 to 0.05 M, Km(D-Mannitol) 0.09 M, concentration(NAD+) 0.00089 M, concentration(NaCl) 0.6 M
  - D-Mannitol + NAD+ => H+ + NADH + D-Fructose; tissue liver; pH 8.6, 25 °C; concentration(NAD+) 0.00089 M, Km(D-Mannitol) 0.313 M, concentration(D-Mannitol) 0 to 0.05 M